MNXR146453: squalene mutase (cyclizing)

Reaction: squalene (MNXM1363956) = hop-22(29)-ene (MNXM736510)
Mass and charge balanced.
Compounds:
- squalene (MNXM1363956; chebi:15440), C30H50, charge 0, SMILES CC(C)=CCC/C(C)=C/CC/C(C)=C/CC/C=C(\C)CC/C=C(\C)CCC=C(C)C
- hop-22(29)-ene (MNXM736510; chebi:4648), C30H50, charge 0, SMILES C=C(C)[C@H]1CC[C@]2(C)[C@H]3CC[C@@H]4[C@@]5(C)CCCC(C)(C)[C@@H]5CC[C@@]4(C)[C@]3(C)CC[C@@H]12
EC numbers: 5.4.99.17 (squalene--hopene cyclase)

The same reaction in each source database:
- KEGG R07322 (squalene mutase (cyclizing)): Squalene <=> Diploptene
- MetaCyc 5.4.99.17-RXN: squalene => hop-22(29)-ene
- Rhea 17637: squalene = hop-22(29)-ene
- SABIO-RK 6685: Squalene = Diploptene
- ModelSEED rxn05070 (squalene mutase (cyclizing); R07322; squalene mutase (cyclizing, hop-22(29)-ene-forming); squalene-hopene cyclase): Supraene = Diploptene
